Thermodynamics of the reactions of carnitine dehydratase (EC 4.2.1.89), NIST TECRDB

L-carnitine(aq) = 4-(trimethylammonio)but-2-enoate(aq) + H2O(l)
  89JUN/JUN Method: radioactivity.
  - K' 1.5, T 310.15 K, pH 7.8, rating A